Regulon: MOCO_RNA_motif regulon
Species: Serratia proteamaculans 568
Database: RegPrecise 3
Biological process: Molybdopterin biosynthesis
Effector: Molybdenum
Regulator family: RF01055
Regulog: MOCO_RNA_motif - Enterobacteriales
Regulator type: RNA regulatory element
Size: 5 genes in 1 operons
Method: comparative genomics reconstruction; positions are relative to the first gene's start codon

Regulated operons:
- moaA-moaB-moaC-moaD-moaE. Element: TGAAACCAAAACTCC... at -131 (score 83.1). Genes: moaA (Spro_1320): Molybdenum cofactor biosynthesis protein MoaA; moaB (Spro_1321): Molybdenum cofactor biosynthesis protein MoaB; moaC (Spro_1322): Molybdenum cofactor biosynthesis protein MoaC; moaD (Spro_1323): Molybdopterin synthase small subunit; moaE (Spro_1324): Molybdopterin synthase catalytic subunit.
